CALCR (calcitonin receptor)
Signalling relations curated in SPIKE. Organism: Homo sapiens.

Member of: SECRETIN receptors (family)
Interacts with: CALM3 [PMID 15670850]